Candidate Homo sapiens genes, from OCR of the figure and alias matching: BAS, LOX, TNF, NDUFA13, TRA, MME

Caption: Owing to their lipophilic, detergent properties, bile acids can directly disrupt the plasma membrane and cause activation of PKC which in turn activates the p38 MAPK pathway. The resultant activation of p53 and NF-κB lead to induction of apoptosis and increased inflammation. Activated NF-κB translocates to the nucleus and promotes transcription of genes that encode pro-inflammatory cytokines such as TNFα, IL-1β and IL-6, which can positively regulate NF-κB activation and thus promote a continued cycle of inflammation. IL-6 also activates the Janus Kinase (JAK)–Signal Transducer and Activator of Transcription 3 (STAT3) pathway which leads to decreased apoptosis and progression of HCC. IL-1β also activates the PI3K–MDM2 pathway to negatively regulate p53, thus increasing survival of DNA damaged cells which might lead to HCC. The NF-κB p50/p65 heterodimer has also been shown to bind directly to the promoter of FXR and inhibits its transcription, resulting in: reduced expression of bile acid transporters such as OSTα/β, BSEP, MRP2, MDR2/3 which leads to decreased bile acid efflux and cholestasis and increased biosynthesis of bile acids. Inhibition of FXR transcription collectively leads to increased amounts of bile acids in the liver which causes inflammation that can lead to HCC. Membrane perturbation by bile acids can also activate PLA2 which causes release of arachidonic acid (AA) from the cell membrane via cyclooxygenase (COX) and lipoxygenase (LOX), ultimately resulting in increased levels of reactive oxygen species (ROS) in the hepatocyte,. ROS can directly activate NF-κB and can also induce direct DNA damage in cells which might lead to HCC.PKC, protein kinase C; MAPK, mitogen-activated protein kinase; NF-κB, nuclear factor kappa B; PI3K, phosphoinositide 3-kinase; TNFα, tumor necrosis factor; JAK, Janus kinase; STAT3, signal transducer and activator of transcription-3; PLA2, phospholipase A2; COX, cyclooxygenase; LOX, lipoxygenase; ROS, reactive oxygen species; AA, arachidonic acid
Paper: Bile acid–microbiota cross-talk in gastrointestinal inflammation and carcinogenesis. Wei Jia, et al. Nat Rev Gastroenterol Hepatol. ;15(2):111-128. PMC5899973, F3
Pathway figure: Bile acid–microbiota cross-talk in gastrointestinal inflammation and carcinogenesis
